# Parathyroid Gland Adenocarcinoma
Organism: Homo sapiens
Source: DisGeNet, disease

Members (7):
- AIP, CASR, CDC73, CDKN1B, MEN1, PRKAR1A, RET